Relations of Homo sapiens SKOR2 in Comparative Toxicogenomics Database, through Pathway Commons

SKOR2 is affected by N(alpha)-methyl-L-tryptophan [PMID 31054353]; Resveratrol [PMID 23557933]; cadmium atom [PMID 35301059].